FAM151A (Homo sapiens): relations recorded in Comparative Toxicogenomics Database
Pathway Commons computed the links between genes from records about chemicals. Many just mean that two genes share a chemical or a treatment in the cited papers.

FAM151A has its expression controlled by PPARA [PMID 19710929].
FAM151A is affected by 17beta-estradiol [PMID 31614463]; 2,3,7,8-tetrachlorodibenzodioxine [PMID 26238291, 33387578]; Lasiocarpine [PMID 32234424]; N-Nitrosopyrrolidine [PMID 32234424]; O-methyleugenol [PMID 32234424]; S-(1,2-dichlorovinyl)-L-cysteine [PMID 35811015]; aflatoxin B1 [PMID 21641981, 22100608, 27153756]; benzo[a]pyrene [PMID 22316170, 26238291, 32234424]; copper(II) sulfate [PMID 19549813]; fonofos [PMID 22847954]; hydrogen peroxide [PMID 20044591]; lipopolysaccharide [PMID 35811015]; parathion [PMID 22847954]; pirinixic acid [PMID 19710929]; sodium arsenite [PMID 29301061, 37682722]; terbufos [PMID 22847954]; urethane [PMID 28818685].